MNXR206286: reaction in the MetaNetX namespace

Reaction: 2-aminomuconate 6-semialdehyde (MNXM1371250) + CO2 (MNXM13) = cis,cis-2-amino-3-(3-oxoprop-1-enyl)but-2-enedioate (MNXM1560578) + H(+) (MNXM1)
Mass and charge balanced.
Compounds:
- 2-aminomuconate 6-semialdehyde (MNXM1371250; chebi:77634), C6H7NO3, charge 0, SMILES [NH3+]/C(=C/C=C\C=O)C(=O)[O-]
- CO2 (MNXM13; chebi:16526), CO2, charge 0, SMILES O=C=O
- cis,cis-2-amino-3-(3-oxoprop-1-enyl)but-2-enedioate (MNXM1560578; vmhM:cmusa), C7H6NO5, charge -1, SMILES N/C(C(=O)O)=C(/C=C/C=O)C(=O)[O-]
- H(+) (MNXM1; mnx:PROTON), H, charge 1, SMILES [H+]

The same reaction in each source database:
- VMH PCLAD: h + cis,cis-2-amino-3-(3-oxoprop-1-enyl)but-2-enedioate => Carbon dioxide + 2-aminomuconate 6-semialdehyde(1-)
